The mitochondrial life cycle
Mitochondrial-associated metabolic disorders: foundations, pathologies and recent progress. Joseph McInnes. Nutr Metab (Lond). 2013;10:63-63. PMC3853754, F1

The mitochondrial life cycle. Since mitochondria cannot be synthesized de novo, they must arise from existing mitochondria. Mitochondrial biogenesis is the process by which mitochondria increase in size, accompanied by lipid synthesis and assembly of ETC subunits. One mitochondrion can divide into two physically distinct mitochondria by the process of fission, which requires the mechanical force of the ER and the Drp1 protein, which is recruited to mitochondria by the Mff receptor. Two mitochondria can also join together to become one mitochondrion with continuous inner- and outer-membranes in a process termed mitochondrial fusion, which requires the proteins Mfn1, Mfn2, and OPA1. In the case of mitochondrial damage, indicated by decreased ETC activity, oxidizing membrane potential, and accumulation of ROS and unfolded proteins, a mitochondrion may be degraded by mitophagy. The marking of mitochondria for degradation is facilitated by the NIX/LC3 pathway during erythrocyte differentiation, and by the Pink1/Parkin pathway in other cell types.

Text mining of the figure suggests these Homo sapiens genes: MFF, MFN1, MFN2, OPA1, PINK1
